Slc38a3 (MGI:MGI:1923507)
Organism: Mus musculus
Type: Gene Ontology causal activity model

Annotated activities:
- Slc38a3 has L-glutamine transmembrane transporter activity [direct assay: PMID 10716701]
- Slc38a3 has L-histidine transmembrane transporter activity [direct assay: PMID 10716701]
- Slc38a3 acts causally upstream of or within cellular response to potassium ion starvation [direct assay: PMID 19458124]
- Slc38a3 acts causally upstream of or within histidine transport [direct assay: PMID 10716701]
- Slc38a3 acts causally upstream of or within positive regulation of transcription by RNA polymerase II (part of response to acidic pH) [direct assay: PMID 19458124]
- Slc38a3 acts causally upstream of or within L-glutamine transport [direct assay: PMID 10716701]
Other statements:
- Slc38a3 (located in membrane) [direct assay: PMID 19458124]
- Slc38a3 (located in plasma membrane) [direct assay: PMID 10716701]